Naoling decoction restores cognitive function by inhibiting the neuroinflammatory network in a rat model of Alzheimer’s disease
Naoling decoction restores cognitive function by inhibiting the neuroinflammatory network in a rat model of Alzheimer’s disease. Zian Xia, et al. Oncotarget. 2017 Jun 27;8(26):42648-42663. PMC5522095, F8

During AD, the formation of Aβ deposits not only stimulates the activation and aggregation of microglia and astrocytes, but also triggers the neuronal injury and synaptic damage, which induces a progressive neuritic dystrophy. This dystrophy of the neurons results in the over-production of Chromogranin A (CGA), which is released by exocytosis of secretory granules. CGA potentiates the microglial activation and the release of pro-inflammatory cytokines ( TNF-α, IL-1β and IL-6) by binding to class A scavenger receptor (SRA) and Toll-like receptor 4 (TLR4). The astrocytes surrounding the Aβ deposits sense the TNF-α and IL-1β by TNF receptor 1 (TNFR1) and IL1 type I receptor (IL1RI), respectively, which leads to prolonged activation leading to neuroinflammatory responses through the released inflammatory factors. In turn, these pro-inflammatory cytokines contribute to the further neuritic dystrophy. NLD significantly suppressed the vicious inflammatory response in the hippocampus after intracerebroventricular injection of Aβ by protecting neurons against synaptic damage, reducing the production of CGA, and suppressing the activation and aggregation of microglia and the astrocytes. NLD also inhibits activation of the NF-κB signaling pathway and the ASC-dependent inflammasome (including NLRP3 in microglia, IPAF in astrocytes and NLRP1 in neurons) and associated caspase-1/IL-1β axis by lowering levels of pIκBα, nuclear p65, ASC and caspase 1 p20 following Aβ-infusion, resulting in reduced production of pro-inflammatory factors and thereby exerting anti-inflammatory effects.

Candidate Homo sapiens genes, from OCR of the figure and alias matching: CGA, TLR4, NLRP3
Candidate Mus musculus genes, from OCR of the figure and alias matching: Cga, Tlr4, Nlrp3
